Organism: Mus musculus
Source: MitoCarta3.0 (Rath et al. 2021, PMID:33174596)

Members (3):
- Rfk (riboflavin kinase): (matrix)
- Flad1 (flavin adenine dinucleotide synthetase 1): (matrix)
- Slc25a32 (solute carrier family 25, member 32): (inner membrane)

Mitochondrial pathway: Vitamin B2 metabolism
Parent terms: is a Vitamin metabolism
